Organism: Drosophila melanogaster

Components:
1. zinc(2+) (CHEBI:29105)
2. Sym (Symplekin, UniProt Q8MSU4)
3. Cpsf100 (Probable cleavage and polyadenylation specificity factor subunit 2, UniProt Q9V3D6)
4. Cpsf73 (Cleavage and polyadenylation specificity factor 73, UniProt Q9VE51)
5. CstF64 (UniProt Q9VE52)

EC: 3.1.27
Evidence: biological system reconstruction evidence based on inference from background scientific knowledge used in manual assertion (ECO:0005547)
References: PMID 29529248, PMID 24145821, PMID 26081560, PMID 28415970, PMID 19450530

Complex: Histone pre-RNA core cleavage complex
Complex Portal accession: CPX-2768
Also called: mRNA 3' end processing core cleavage complex

Required for cotranscriptional 3' end processing of pre-mRNA.Maturation of histone pre-mRNAs only requires a single cleavage event between an upstream stem–loop mRNAs, and the histone downstream element. The complex is also component of two distinct complexes, the cleavage/polyadenylation complex and the histone pre-mRNA cleavage complex that processes nonpolyadenylated histone pre-mRNAs.

Gene Ontology: 5'-3' exoribonuclease activity (GO:0004534); mRNA cleavage factor complex (GO:0005849); nuclear histone mRNA catabolic process (GO:0071045)